zircon
Rattus norvegicus, Comparative Toxicogenomics Database, MeSH C003784

Effects on cell and tissue processes:
- zircon results in decreased membrane lipid catabolic process, in Liver (PMID 12525082)
